Interactions and connections between the gut microbiota, metabolites, and cellular components with IBS
The Role of Gut Microbiome in Irritable Bowel Syndrome: Implications for Clinical Therapeutics. Yucui Zhao, et al. Biomolecules. 2024 Dec;14(12). PMC11674646, F1

Interactions and connections between the gut microbiota, metabolites, and cellular components with IBS. Imbalance in the intestinal gut microbiota can lead to symptoms such as diarrhea and abdominal pain. Gut microbiota metabolites, such as SCFAs, can directly affect intestinal movement, BAs affect intestinal movement and intestinal barrier function via the FXR/TGR pathway, Trp affects visceral hypersensitivity and intestinal inflammation through conversion to 5-HT and indol, and histamine affects intestinal inflammation through its receptors. Neurotransmitters (NA, DA, GABA), flavonoids, and proteases can also influence visceral hypersensitivity and inflammation. Gut microbiota components, lipopeptide, peptidoglycans, and LPS act on the TLR pathway or stimulate intestinal macrophages to secrete BMP2 and inflammatory factors (COX2, PGE2, NO) to affect intestinal movement

Automatic matches of the figure's words to Homo sapiens gene names (unchecked): BAS, AHR, MT-CO2, BMP2
